Type: phenotype
Organism: Homo sapiens

Targets:
- [this phenotype] stabilizes messenger RNA (small molecule) by chemical modification (indirect). PMID 19224921

Regulator: mRNA_capping
Identifier: SIGNOR-PH178